Chrna3 (MGI:MGI:87887)
Organism: Mus musculus
Type: Gene Ontology causal activity model

Annotated activities:
- Chrna3 has acetylcholine-gated monoatomic cation-selective channel activity; occurs in CNS neuron (sensu Vertebrata); occurs in accessory olfactory bulb mitral cell layer [mutant phenotype: PMID 11923417]
- Chrna3 has acetylcholine-gated monoatomic cation-selective channel activity; occurs in CNS neuron (sensu Vertebrata); occurs in nucleus prepositus [mutant phenotype: PMID 11923417]
- Chrna3 has acetylcholine-gated monoatomic cation-selective channel activity; occurs in CNS neuron (sensu Vertebrata); occurs in medial geniculate nucleus [mutant phenotype: PMID 11923417]
- Chrna3 has acetylcholine-gated monoatomic cation-selective channel activity; occurs in CNS neuron (sensu Vertebrata); occurs in anterior thalamic group [mutant phenotype: PMID 11923417]
- Chrna3 has acetylcholine-gated monoatomic cation-selective channel activity; occurs in CNS neuron (sensu Vertebrata); occurs in accessory olfactory bulb glomerular layer [mutant phenotype: PMID 11923417]
- Chrna3 has acetylcholine-gated monoatomic cation-selective channel activity; occurs in CNS neuron (sensu Vertebrata); occurs in medial habenular nucleus [mutant phenotype: PMID 11923417]
- Chrna3 has acetylcholine-gated monoatomic cation-selective channel activity; occurs in CNS neuron (sensu Vertebrata); occurs in medial vestibular nucleus [mutant phenotype: PMID 11923417]
- Chrna3 has acetylcholine-gated monoatomic cation-selective channel activity; occurs in CNS neuron (sensu Vertebrata); occurs in main olfactory bulb internal plexiform layer [mutant phenotype: PMID 11923417]
- Chrna3 has acetylcholine-gated monoatomic cation-selective channel activity; occurs in CNS neuron (sensu Vertebrata); occurs in main olfactory bulb glomerular layer [mutant phenotype: PMID 11923417]
- Chrna3 has acetylcholine-gated monoatomic cation-selective channel activity; occurs in CNS neuron (sensu Vertebrata); occurs in interpeduncular nucleus [mutant phenotype: PMID 11923417]
- Chrna3 has acetylcholine-gated monoatomic cation-selective channel activity; occurs in CNS neuron (sensu Vertebrata); occurs in inferior colliculus [mutant phenotype: PMID 11923417]
- Chrna3 acts causally upstream of or within synaptic transmission involved in micturition (occurs in autonomic ganglion) [mutant phenotype: PMID 10771006]
- Chrna3 acts causally upstream of or within regulation of smooth muscle contraction [mutant phenotype: PMID 10318955, PMID 10771006]
- Chrna3 acts causally upstream of or within synaptic transmission, cholinergic (occurs in autonomic ganglion) [mutant phenotype: PMID 16162937]
- Chrna3 acts causally upstream of or within regulation of acetylcholine secretion, neurotransmission [mutant phenotype: PMID 16162937]
- Chrna3 acts causally upstream of or within synaptic transmission involved in micturition (occurs in bladder) [mutant phenotype: PMID 10771006]
- Chrna3 acts causally upstream of or within regulation of dendrite morphogenesis [mutant phenotype: PMID 11027228]
- Chrna3 acts causally upstream of or within regulation of membrane potential (occurs in superior cervical ganglion) [mutant phenotype: PMID 10318955]
- Chrna3 acts causally upstream of or within activation of transmembrane receptor protein tyrosine kinase activity (occurs in superior cervical ganglion; occurs in neuron) [mutant phenotype: PMID 16162937]
- Chrna3 acts causally upstream of or within behavioral response to nicotine [mutant phenotype: PMID 15275829]
- Chrna3 acts causally upstream of or within locomotory behavior [mutant phenotype: PMID 15275829]
- Chrna3 acts causally upstream of or within synaptic transmission, cholinergic (occurs in bladder) [mutant phenotype: PMID 16162937]
- Chrna3 acts causally upstream of or within regulation of muscle contraction [mutant phenotype: PMID 10318955]
- Chrna3 acts causally upstream of or within excitatory postsynaptic potential (occurs in neuron; occurs in sympathetic nervous system) [mutant phenotype: PMID 16162937]
- Chrna3 acts causally upstream of or within regulation of membrane potential (occurs in parasympathetic nerve) [mutant phenotype: PMID 10318955]
- Chrna3 has protein binding; input Ubxn2a [physical interaction: PMID 19474315]
Other statements:
- Chrna3 (located in postsynaptic membrane (part of CNS neuron (sensu Vertebrata); part of accessory olfactory bulb glomerular layer)) [curator inference: PMID 11923417]
- Chrna3 (located in postsynaptic membrane (part of CNS neuron (sensu Vertebrata); part of accessory olfactory bulb mitral cell layer)) [curator inference: PMID 11923417]
- Chrna3 (located in postsynaptic membrane (part of CNS neuron (sensu Vertebrata); part of anterior thalamic group)) [curator inference: PMID 11923417]
- Chrna3 (located in postsynaptic membrane (part of CNS neuron (sensu Vertebrata); part of interpeduncular nucleus)) [curator inference: PMID 11923417]
- Chrna3 (located in postsynaptic membrane (part of CNS neuron (sensu Vertebrata); part of main olfactory bulb internal plexiform layer)) [curator inference: PMID 11923417]
- Chrna3 (located in postsynaptic membrane (part of CNS neuron (sensu Vertebrata); part of medial habenular nucleus)) [curator inference: PMID 11923417]
- Chrna3 (located in postsynaptic membrane (part of CNS neuron (sensu Vertebrata); part of nucleus prepositus)) [curator inference: PMID 11923417]
- Chrna3 (located in postsynaptic membrane (part of inferior colliculus; part of CNS neuron (sensu Vertebrata))) [curator inference: PMID 11923417]
- Chrna3 (located in postsynaptic membrane (part of main olfactory bulb glomerular layer; part of CNS neuron (sensu Vertebrata))) [curator inference: PMID 11923417]
- Chrna3 (located in postsynaptic membrane (part of medial geniculate nucleus; part of CNS neuron (sensu Vertebrata))) [curator inference: PMID 11923417]
- Chrna3 (located in postsynaptic membrane (part of medial vestibular nucleus; part of CNS neuron (sensu Vertebrata))) [curator inference: PMID 11923417]
- Chrna3 (part of acetylcholine-gated channel complex (part of hippocampus)) [physical interaction: PMID 17434683]